Target: SERP2
Organism: Homo sapiens
Identifier: Q8N6R1
Protein name: Stress-associated endoplasmic reticulum protein 2

Regulation collected from pathway and interaction resources:
1. Binding partners, no direction known: CKB [HPRD, SPIKE; PMID 16189514, 17145710]; EWSR1 [HPRD, SPIKE; PMID 16189514, 17145710]; KASH5 [HuRI, IntAct; PMID 25416956, 32296183]

Intercellular roles and location: intracellular, transmembrane